# HutC regulon

Organism: Ralstonia solanacearum GMI1000
Source: RegPrecise 3
Regulator type: Transcription factor
Size: 5 genes in 2 operons
Method: comparative genomics reconstruction; positions are relative to the first gene's start codon

Regulated operons:
- hutC. Site: TATGTTGTATATACAAATAA at -99 (score 5.8). Genes: hutC (RSc2648): Histidine utilization repressor, GntR family.
- hutU-hutH-hutG2-hutI. Site: TTATTTGTATATACAACATA at -53 (score 5.8). Genes: hutU (RSc2647): Urocanate hydratase (EC 4.2.1.49); hutH (RSc2646): Histidine ammonia-lyase (EC 4.3.1.3); hutG2 (RS04571): Formiminoglutamase (EC 3.5.3.8); hutI (RSc2644): Imidazolonepropionase (EC 3.5.2.7).

Biological process: Histidine utilization
Effector: cis-Urocanic acid
Regulator family: GntR/Others
Regulator locus tag: RSc2648
Regulog: HutC - Ralstonia
